EC 3.4.21.21, coagulation factor VIIa (SABIO-RK enzyme)
Other names: blood-coagulation factor VIIa; activated blood coagulation factor VII
Class: Hydrolases > Acting on peptide bonds (peptide hydrolases) > Serine endopeptidases

Reactions measured:
- H2O + H-D-Ile-Pro-Arg-p-nitroanilide <-> 4-Nitroaniline + H-D-Ile-Pro-Arg
- H2O + Factor X <-> Factor Xa